Pathway figure: Metabolic engineering of Escherichia coli for the production of PLGA and its copolymers from xylose.The overall strategies for the production of PLGA and its copolymers are shown
Paper: Engineering the xylose‐catabolizing Dahms pathway for production of poly(d‐lactate‐co‐glycolate) and poly(d‐lactate‐co‐glycolate‐co‐d‐2‐hydroxybutyrate) in Escherichia coli . So Young Choi, et al. Microb Biotechnol. 2017 Nov;10(6):1353-1364. PMC5658605, F1
Candidate Homo sapiens genes, from OCR of the figure and alias matching: WDTC1, XYLB, TNK2, PTCRA

Caption: Metabolic engineering of Escherichia coli for the production of PLGA and its copolymers from xylose.The overall strategies for the production of PLGA and its copolymers are shown. The native pathways in E. coli are shown in black arrow. Coloured arrows represent heterologous pathways introduced. The inactivated metabolic pathways are indicated by red X, and strengthened metabolic pathway by replacement of native promoter is shown in bold arrow. More than one conversion steps of metabolic pathways are simplified using dotted arrows. The genes shown are as follows: xylA, xylose isomerase; xylB, xylulokinase; xylB ccs, xylose dehydrogenase; xylC ccs, xylonolactonase; ldhA, d‐lactate dehydrogenase; pflB, pyruvate formate lyase; poxB, pyruvate oxidase; adhE, acetaldehyde/alcohol dehydrogenase; frdB, fumarate reductase; pta, phosphotransacetylase; ack, acetate kinase; aceB, malate synthase A; glcB, malate synthase G; glcDEFG, glycolate oxidase; pct540, evolved propionyl‐CoA transferase; phaC1437, evolved PHA synthase. Metabolites shown are as follows: Xylulose‐5‐P, xylulose‐5‐phosphate; AcCoA, acetyl‐CoA; LA, d‐lactate; GA, glycolate; EG, ethylene glycol; 2HB, d‐2‐hydroxybutyrate; GA‐CoA, glycolyl‐CoA; LA‐CoA, d‐lactyl‐CoA; 2‐HB‐CoA, 2‐d‐hydroxybutyryl‐CoA; OAA, oxaloacetate.
